Targeting STAT3 in cancer: how successful are we?
Targeting STAT3 in cancer: how successful are we?. Peibin Yue, et al. Expert Opin Investig Drugs. ;18(1):45-56. PMC2610472, Figure 1

Polypeptides binding to their cognate receptors activates the tyrosine (Tyr) kinase (TK) activities of the receptors, JAKs, or Src. Latent STAT3 is recruited to the activated receptor for phosphorylation (site A) by TKs on critical Tyr residue, leading to STAT3:STAT3 dimerization (site B) and activation. STAT3 accumulates in the nucleus, where it binds to specific DNA response elements (site C) in the promoters of target genes, leading to gene transcription. Currently identified STAT3 inhibitors can block STAT3 biological activity and function via interrogating at specific sites A, B, C, and D (shown in Figure 1 and ).DBDIs: DNA binding domain inhibitors; JAKs: Janus kinases; P: Phosphate; SDIs: SH2 domain inhibitors or dimerizaton inhibitors; Src: Src family kinases; STAT: Signal transducer and activator of transcription; TPIs: Tyr phosphorylation inhibitors.

Automatic matches of the figure's words to Homo sapiens gene names (unchecked): JAK1, SERPINC1, TYK2, JAK2, SRC, SPAG1, JAK3, STAT3
